microRNA: hsa-miR-5580-3p
Species: Homo sapiens
Database: miRTarBase
Content: experimentally tested microRNA to target interactions; genes are those of the organism named

Weak evidence from HITS-CLIP, PMID 19536157 (5):
- FMNL2 (formin like 2)
- PACRGL (parkin coregulated like)
- DCAF17 (DDB1 and CUL4 associated factor 17)
- RAPH1 (Ras association (RalGDS/AF-6) and pleckstrin homology domains 1)
- DMRTB1 (DMRT like family B with proline rich C-terminal 1)

Weak evidence from HITS-CLIP, PMID 21572407 (17):
- CCN4 (cellular communication network factor 4)
- CNTNAP5 (contactin associated protein family member 5)
- CREBRF (CREB3 regulatory factor)
- DCAF4L1 (DDB1 and CUL4 associated factor 4 like 1)
- FHIP2A (FHF complex subunit HOOK interacting protein 2A)
- IGFBP1 (insulin like growth factor binding protein 1)
- KCNB1 (potassium voltage-gated channel subfamily B member 1)
- LRRC31 (leucine rich repeat containing 31)
- MCAM (melanoma cell adhesion molecule)
- MMADHC (metabolism of cobalamin associated D)
- RSBN1L (round spermatid basic protein 1 like)
- SLC25A12 (solute carrier family 25 member 12)
- SLITRK4 (SLIT and NTRK like family member 4)
- TIGD5 (tigger transposable element derived 5)
- TRIM13 (tripartite motif containing 13)
- WDR17 (WD repeat domain 17)
- WNT11 (Wnt family member 11)

Weak evidence from HITS-CLIP, PMID 23313552 (8):
- IGFBP3 (insulin like growth factor binding protein 3)
- FYN (FYN proto-oncogene, Src family tyrosine kinase)
- L1CAM (L1 cell adhesion molecule)
- NR3C1 (nuclear receptor subfamily 3 group C member 1)
- FAM20B (FAM20B glycosaminoglycan xylosylkinase)
- SLC16A6 (solute carrier family 16 member 6)
- NHLRC2 (NHL repeat containing 2)
- PTPDC1 (protein tyrosine phosphatase domain containing 1)

Weak evidence from HITS-CLIP, PMID 23824327 (23):
- ABHD13 (abhydrolase domain containing 13)
- AEBP2 (AE binding protein 2)
- AP1S2 (adaptor related protein complex 1 subunit sigma 2)
- BEX4 (brain expressed X-linked 4)
- BLOC1S4 (biogenesis of lysosomal organelles complex 1 subunit 4)
- C1orf216 (chromosome 1 open reading frame 216)
- CD180 (CD180 molecule)
- CEMIP2 (cell migration inducing hyaluronidase 2)
- DHX36 (DEAH-box helicase 36)
- GCK (glucokinase)
- GLCCI1 (glucocorticoid induced 1)
- HID1 (HID1 domain containing)
- IKBKG (inhibitor of nuclear factor kappa B kinase regulatory subunit gamma)
- IL21R (interleukin 21 receptor)
- MED13 (mediator complex subunit 13)
- OIP5 (Opa interacting protein 5)
- PER2 (period circadian regulator 2)
- PLRG1 (pleiotropic regulator 1)
- PPP4R2 (protein phosphatase 4 regulatory subunit 2)
- QTMAN (queuosine-tRNA mannosyltransferase)
- SH3TC2 (SH3 domain and tetratricopeptide repeats 2)
- ZNF652 (zinc finger protein 652)
- ZNF878 (zinc finger protein 878)

Weak evidence from HITS-CLIP, PMID 24906430 (1):
TNIP3

Weak evidence from HITS-CLIP, PMID 27418678 (3):
CBX3, CNKSR2, HYCC2

Weak evidence from PAR-CLIP, HITS-CLIP, PMID 21572407 (17):
TSEN34, NDUFS1, GABRG1, TRIM42, ZNF562, ATP7A, PIK3CG, ATXN3, PIAS1, ZMYM2, CHORDC1, TAGLN2, CYLD, PRR23A, SLC12A2, ZC3H6, PELP1

Weak evidence from PAR-CLIP, PMID 20371350 (16):
PANK3, MIDN, FAM229B, PTPN14, RIF1, AOC3, SEPHS1, APOOL, KLHL15, RNF44, MRPL35, ZNF350, PNRC2, RPS14, MRPL19, KLHL28

Weak evidence from PAR-CLIP, PMID 21572407 (25):
- NDFIP2 (Nedd4 family interacting protein 2)
- LHFPL2 (LHFPL tetraspan subfamily member 2)
- IREB2 (iron responsive element binding protein 2)
- DAPK1 (death associated protein kinase 1)
- GNL3 (G protein nucleolar 3)
- ZNF273 (zinc finger protein 273)
- RAB11FIP3 (RAB11 family interacting protein 3)
- ZFP30 (ZFP30 zinc finger protein)
- TRPM7 (transient receptor potential cation channel subfamily M member 7)
- TSPAN13 (tetraspanin 13)
- FREM2 (FRAS1 related extracellular matrix 2)
- VGLL2 (vestigial like family member 2)
- ZBTB20 (zinc finger and BTB domain containing 20)
- RASSF6 (Ras association domain family member 6)
- SEC23IP (SEC23 interacting protein)
- FASTKD4 (FASTK mitochondrial RNA regulator 4)
- ABHD18 (abhydrolase domain containing 18)
- EIF2B1 (eukaryotic translation initiation factor 2B subunit alpha)
- RCAN2 (regulator of calcineurin 2)
- ABI2 (abl interactor 2)
- HMGN3 (high mobility group nucleosomal binding domain 3)
- ARL8A (ARF like GTPase 8A)
- COCH (cochlin)
- IRS1 (insulin receptor substrate 1)
- MYLK3 (myosin light chain kinase 3)

Weak evidence from PAR-CLIP, PMID 22012620 (9):
BTG1, CCN2, CERCAM, HMBOX1, HTR7, RORA, SETD7, SFT2D2, ZNF532

Weak evidence from PAR-CLIP, PMID 22100165 (3):
- IDS (iduronate 2-sulfatase)
- TMEM215 (transmembrane protein 215)
- UBR2 (ubiquitin protein ligase E3 component n-recognin 2)

Weak evidence from PAR-CLIP, PMID 23446348 (69):
ABCF1, ADH1B, AGPS, AKAP10, ANG, BRI3BP, BTBD19, BTLA, CALM2, CASD1, CFL2, CSRNP3, CYP4F11, DCUN1D3, DDX55, EFCAB11, EFHC1, EPOR, EVI5, FOXL1, GNL3L, GPATCH11, GPBP1L1, GTF2H1, GTPBP2,
HHIP, HMGB2, INTU, ITPRIPL2, KCNJ6, KCNK1, KCNK12, KLHL23, KLHL9, MON1B, NDUFA12, NEXMIF, NLGN3, NRF1, NRIP1, PCBP2, PCGF2, PCNA, PHACTR2, PHEX, PIK3R1, PMAIP1, PURA, RAI1, RC3H1,
SENP1, SERTM1, SOX5, SPPL2A, SRGAP2, SRP72, SUCNR1, SULT1B1, TAFA1, TRMO, TSLIG2, UCHL3, VENTX, XRCC3, YAF2, ZBED3, ZBTB16, ZNF551, ZNF85

Weak evidence from PAR-CLIP, PMID 23592263 (9):
ARL6IP1, MFF, MDM2, DNAJC15, SRI, TRPV2, MSI2, RAB6C, DDX4

Weak evidence from PAR-CLIP, PMID 26701625 (3):
- PTPRB (protein tyrosine phosphatase receptor type B)
- SIAH2 (siah E3 ubiquitin protein ligase 2)
- RGP1 (RGP1 partner of RAB6A GEF complex)

Weak evidence from PAR-CLIP, PMID 27292025 (2):
- HNRNPUL1 (heterogeneous nuclear ribonucleoprotein U like 1)
- ZNF669 (zinc finger protein 669)
